Reaction: H2O + 2-Hydroxy-6-oxo-octa-2,4-dienoate <-> H+ + Propanoate + 2-Hydroxy-2,4-pentadienoate (SABIO-RK)